Organism: Drosophila melanogaster
Source: FlyPhoneDB

Ligand -> receptor pairs (+ joins subunits):
1. bnl -> btl
2. dally -> btl
3. pyr -> btl
4. ths -> btl
5. bnl -> htl
6. pyr -> htl
7. ths -> htl

Ligand-side genes: bnl; dally (Division abnormally delayed protein); pyr; ths
Receptor genes: btl (Fibroblast growth factor receptor homolog 2); htl (Fibroblast growth factor receptor homolog 1)

Signalling family: FGFR signaling pathway